Pathway: selenocysteinyl-tRNA(Sec) biosynthesis
Organism: Shewanella amazonensis (strain ATCC BAA-1098 / SB2B)

Class: Aminoacyl-tRNA biosynthesis

Sub-pathway: L-seryl-tRNA(Sec) from L-serine and tRNA(Sec)
Step 1 of 1: Serine--tRNA ligase, gene serS (Sama_1776), UniProt A1S6H5, EC 6.1.1.11
  tRNA(Ser) + L-serine + ATP = L-seryl-tRNA(Ser) + AMP + diphosphate + H(+) [RHEA:12292]
  tRNA(Sec) + L-serine + ATP = L-seryl-tRNA(Sec) + AMP + diphosphate + H(+) [RHEA:42580]
  Location: Cytoplasm
  Function: Catalyzes the attachment of serine to tRNA(Ser). Is also able to aminoacylate tRNA(Sec) with serine, to form the misacylated tRNA L-seryl-tRNA(Sec), which will be further converted into selenocysteinyl-tRNA(Sec).
  Evidence for the pathway: by sequence model
